# PWT2-N/OFQ
Type: peptide

Targets:
1. NOP receptor [OPRL1] (agonist; pEC50 8.8; human; PMID 24903280)
2. NOP receptor [OPRL1] (agonist; pKi 10.3; human; PMID 24903280)